Pathway figure: Semaphorins in adipogenesis
Paper: The Role of Semaphorins in Metabolic Disorders. Qiongyu Lu, et al. Int J Mol Sci. 2020 Aug;21(16):5641. PMC7460634, F2
Candidate Homo sapiens genes, from OCR of the figure and alias matching: SEMA3G, GSK3B, SEMA3A

Caption: Semaphorins in adipogenesis. Adipocytes originate from progenitor cells through a process called adipogenesis. Sema3G has been reported to stimulate adipogenesis through the PI3K/Akt/GSK3β signaling pathway, while Sema3A plays an inhibitory role.
